Target: PACS1
Organism: Homo sapiens
Identifier: Q6VY07
Protein name: Phosphofurin acidic cluster sorting protein 1

Regulation collected from pathway and interaction resources:
- CSNK2A1 (Casein kinase II subunit alpha) activates PACS1 [HPRD, PhosphoPoint, PhosphoSite, SIGNOR, SPIKE, iPTMnet, phosphoELM; PMID 14633983, 16977309]
- ATM (Serine-protein kinase ATM) acts on PACS1 [SPIKE; PMID 17525332]
- CSNK2A2 (Casein kinase II subunit alpha') acts on PACS1 [HPRD, PhosphoPoint, PhosphoSite, phosphoELM; PMID 14633983]
- MYC (Myc proto-oncogene protein) inhibits PACS1 [SPIKE; PMID 17093053]
- PPP2CA (Serine/threonine-protein phosphatase 2A catalytic subunit alpha isoform) acts on PACS1 [DEPOD, HPRD; PMID 14633983]
- PPP2CB (Serine/threonine-protein phosphatase 2A catalytic subunit beta isoform) acts on PACS1 [DEPOD, HPRD; PMID 14633983]
- FOXP3 (Forkhead box protein P3) regulates transcription of PACS1 [HTRIdb; PMID 20554955]
- Dephosphorylation at Ser278 by PPP2CA [DEPOD; PMID 14633983]; PPP2CB [DEPOD; PMID 14633983]
- Phosphorylation at Ser278 by CSNK2A1 [HPRD, KEA, PhosphoSite, SIGNOR, phosphoELM; PMID 14633983, 16977309]; CSNK2A2 [HPRD, KEA, PhosphoSite, phosphoELM; PMID 14633983]
- Binding partners, no direction known: CSNK2B [Lit-BM-17, SPIKE; PMID 16977309]; FURIN [HPRD, Lit-BM-17; PMID 11331585, 9695949]; GGA3 [BioGRID, DOMINO, HPRD, SPIKE; PMID 37141437, 16977309]; IGF2R [HPRD, SPIKE; PMID 11331585, 9695949, 16977309]; PKD2 [HPRD, TRIP; PMID 15692563]

Intercellular roles and location: intracellular